MNXR197505: reaction in the MetaNetX namespace

Reaction: (5E)-3-imino-4-sulfanyl-5-(sulfanylmethylidene)pyrrolidin-2-one (MNXM1370832) = dithioholothin (MNXM163358)
Mass and charge balanced.
Compounds:
- (5E)-3-imino-4-sulfanyl-5-(sulfanylmethylidene)pyrrolidin-2-one (MNXM1370832; metacycM:CPD-18201), C5H6N2OS2, charge 0, SMILES N=C1C(=O)N/C(=C/S)C1S
- dithioholothin (MNXM163358; metacycM:CPD-18198), C5H6N2OS2, charge 0, SMILES NC1=C(S)/C(=C\S)NC1=O

The same reaction in each source database:
- MetaCyc RXN-16871: (5E)-3-imino-4-sulfanyl-5-(sulfanylmethylidene)pyrrolidin-2-one <=> dithioholothin
